Curated chemical-gene interactions, Comparative Toxicogenomics Database
Organism: Danio rerio

The compound results in increased expression of mRNA:
- lim2.2 (PMID 22265815)

Compound: SANT-2 compound (MeSH C468920)
